HLA-U (Homo sapiens): relations recorded in Comparative Toxicogenomics Database

HLA-U is affected by aristolochic acid A [PMID 33212167].